Pathway: L-histidine biosynthesis
Organism: Geotalea daltonii (strain DSM 22248 / JCM 15807 / FRC-32) (Geobacter daltonii)

Class: Amino-acid biosynthesis

Sub-pathway: L-histidine from 5-phospho-alpha-D-ribose 1-diphosphate
Step 1 of 9: ATP phosphoribosyltransferase, gene hisG (Geob_2088), UniProt B9M8U7, EC 2.4.2.17
  1-(5-phospho-beta-D-ribosyl)-ATP + diphosphate = 5-phospho-alpha-D-ribose 1-diphosphate + ATP [RHEA:18473]
  Cofactors: Mg(2+)
  Regulation: Feedback inhibited by histidine.
  Location: Cytoplasm
  Evidence for the pathway: by sequence model
Step 1 of 9: ATP phosphoribosyltransferase regulatory subunit, gene hisZ (Geob_0845), UniProt B9M1R1
  Location: Cytoplasm
  Function: Required for the first step of histidine biosynthesis. May allow the feedback regulation of ATP phosphoribosyltransferase activity by histidine.
  Evidence for the pathway: by sequence model
Step 2 of 9: Phosphoribosyl-ATP pyrophosphatase, gene hisE (Geob_0694), UniProt B9M0M1, EC 3.6.1.31
  1-(5-phospho-beta-D-ribosyl)-ATP + H2O = 1-(5-phospho-beta-D-ribosyl)-5'-AMP + diphosphate + H(+) [RHEA:22828]
  Location: Cytoplasm
  Evidence for the pathway: by sequence model
Step 3 of 9: Phosphoribosyl-AMP cyclohydrolase, gene hisI (Geob_2087), UniProt B9M8U6, EC 3.5.4.19
  1-(5-phospho-beta-D-ribosyl)-5'-AMP + H2O = 1-(5-phospho-beta-D-ribosyl)-5-[(5-phospho-beta-D-ribosylamino)methylideneamino]imidazole-4-carboxamide [RHEA:20049]
  Cofactors: Mg(2+), Zn(2+)
  Location: Cytoplasm
  Function: Catalyzes the hydrolysis of the adenine ring of phosphoribosyl-AMP.
  Evidence for the pathway: by sequence model
Step 4 of 9: 1-(5-phosphoribosyl)-5-[(5-phosphoribosylamino)methylideneamino] imidazole-4-carboxamide isomerase, gene hisA (Geob_0692), UniProt B9M0L9, EC 5.3.1.16
  1-(5-phospho-beta-D-ribosyl)-5-[(5-phospho-beta-D-ribosylamino)methylideneamino]imidazole-4-carboxamide = 5-[(5-phospho-1-deoxy-D-ribulos-1-ylimino)methylamino]-1-(5-phospho-beta-D-ribosyl)imidazole-4-carboxamide [RHEA:15469]
  Location: Cytoplasm
  Evidence for the pathway: by sequence model
Step 5 of 9: Imidazole glycerol phosphate synthase subunit HisF, gene hisF (Geob_0693), UniProt B9M0M0, EC 4.3.2.10
  5-[(5-phospho-1-deoxy-D-ribulos-1-ylimino)methylamino]-1-(5-phospho-beta-D-ribosyl)imidazole-4-carboxamide + L-glutamine = D-erythro-1-(imidazol-4-yl)glycerol 3-phosphate + 5-amino-1-(5-phospho-beta-D-ribosyl)imidazole-4-carboxamide + L-glutamate + H(+) [RHEA:24793]
  Location: Cytoplasm
  Evidence for the pathway: by sequence model
Step 6 of 9: Imidazoleglycerol-phosphate dehydratase, gene hisB (Geob_0690), UniProt B9M0L7, EC 4.2.1.19
  D-erythro-1-(imidazol-4-yl)glycerol 3-phosphate = 3-(imidazol-4-yl)-2-oxopropyl phosphate + H2O [RHEA:11040]
  Location: Cytoplasm
  Evidence for the pathway: by sequence model
Step 7 of 9: Histidinol-phosphate aminotransferase, gene hisC (Geob_0416), UniProt B9LZ53, EC 2.6.1.9
  L-histidinol phosphate + 2-oxoglutarate = 3-(imidazol-4-yl)-2-oxopropyl phosphate + L-glutamate [RHEA:23744]
  Cofactors: pyridoxal 5'-phosphate
  Evidence for the pathway: by sequence model
